2-succinyl-5-enolpyruvyl-6-hydroxy-3-cyclohexene-1-carboxylate synthase (menD, UniProt P17109)

Organism: Escherichia coli K-12
EC: 2.2.1.9
Copies in the complex: 2

Reactions catalysed:
isochorismate + Oxoglutaric acid + Hydrogen Ion => Carbon dioxide + 2-succinyl-5-enolpyruvyl-6-hydroxy-3-cyclohexene-1-carboxylate

Function:
Involved in thiamine pyrophosphate binding. Catalyzes the thiamine diphosphate-dependent decarboxylation of 2-oxoglutarate and the subsequent addition of the resulting succinic semialdehyde-thiamine pyrophosphate anion to isochorismate to yield 2-succinyl-5-enolpyruvyl-6-hydroxy-3- cyclohexene-1-carboxylate (SEPHCHC).